Proposed regulation of Cdc25A at the G1 and intra-S-phase checkpoints
Regulating mammalian checkpoints through Cdc25 inactivation. Maddalena Donzelli, et al. EMBO Rep. 2003 Jul;4(7):671-677. PMC1326326, F3

Proposed regulation of Cdc25A at the G1 and intra-S-phase checkpoints. (A) Cells exposed to ionizing radiation (IR) or ultraviolet light (UV) respond by activating kinases of the ataxia-telangiectasia mutated (ATM) protein family. ATM and ATM-related (ATR) phosphorylate and activate the checkpoint kinases Chk2 and Chk1, respectively. Activated checkpoint kinases phosphorylate Cdc25A on Ser 123, accelerating its degradation through the ubiquitin (Ub)–proteasome pathway. Inactivation of Cdc25A results in the sustained phosphorylation and inhibition of cyclin-dependent kinase 2 (Cdk2), thus leading to G1 arrest. (B) A unified view of how Cdc25A degradation brings about G1 arrest and an S-phase delay (blue bars) by inhibiting both early- and late-firing origins of replication (grey arrows). Cdc25A, cell-division cycle 25A; Cyc, cyclin.

Text mining of the figure suggests these Homo sapiens genes: ATM, ATR, CDC25A, CDK2
